Pathway figure: Overlapping actions of metformin and rapamycin
Paper: The Therapeutic Potential of Metformin in Neurodegenerative Diseases. Carola Rotermund, et al. Front Endocrinol (Lausanne). 2018;9:400. PMC6060268, Figure 4
Possible Homo sapiens genes, matched automatically to the figure's text: MTOR, EIF4E, EIF4B, RPS6

Caption: The overlapping actions of metformin and rapamycin. Rapamycin acts by directly inhibiting mTOR and therefore translation regulation, which has a major influence of highly regulated processes such as mitochondrial biogenesis and autophagy. Metformin acts indirectly on the mTOR pathway through inhibition of complex I and activation of AMPK signaling. Metformin also reduces reactive oxygen species (ROS) via inhibitory action on complex I and NAD(P)H oxidase having an overall effect as a redox regulator. Downstream of metformin action, low level ROS can indirectly trigger signals for mitochondrial biogenesis and turnover of organelles and proteins via autophagy. Vice versa, maintenance of healthy mitochondrial networks involving autophagy and mitochondrial biogenesis further reduces build-up of damaging levels of ROS.
